4-hydroxyphenylpropionic acid (cpd30695) in ModelSEED biochemistry

formula C9H10O3, charge 0, mass 166.0

Formed in:
- 4-hydroxyphenylpropionic acid [inside] <=> 4-hydroxyphenylpropionic acid [outside] (rxn39155)